# MCM8-MCM9 DNA helicase complex
Type: complex
Organism: Homo sapiens
Identifier: SIGNOR-C731
Members: MCM8, MCM9

Targets:
1. MCM8-MCM9 DNA helicase complex (complex) up-regulates DNA_repair (phenotype). PMID 30743181